Source: MetaCyc pathway diagram

Processes:
1. 2 pyruvate + H+ => CO2 + (S)-2-acetolactate
   catalysed by: AHAS (IlvH, IlvB) (needs or is activated by thiamine diphosphate, FAD) (inhibited by 3-methyl-2-oxobutanoate, (2R)-2,3-dihydroxy-3-methylbutanoate, ile, val, leu); acetohydroxy-acid synthase (IlvB, IlvN) (needs or is activated by Mg2+, a flavin, thiamine diphosphate) (inhibited by val, ile); AHASI (IlvB, IlvN) (needs or is activated by thiamine diphosphate, Mg2+, FAD) (inhibited by leu, 2-oxobutanoate, val); BudB; acetolactate synthase / acetohydroxybutanoate synthase (IlvI, IlvH) (needs or is activated by thiamine diphosphate, Mg2+, FAD) (inhibited by val, sulfometuron methyl, leu, ile); Als; AHAS (IlvM, IlvG) (needs or is activated by thiamine diphosphate, FAD) (inhibited by sulfometuron methyl, glyoxylate)
2. H+ + (S)-2-acetolactate => CO2 + (R)-acetoin
   catalysed by: AldB (needs or is activated by val, Zn2+, Mn2+, leu, ile); BudA; AldB

The pathway described above is: pyruvate fermentation to (R)-acetoin II

Identifier: PWY-5939
